Pathway figure: Signal transduction pathway for lingual taste GPCR [19]
Paper: Emerging Role of Taste Receptors, Entero-Endocrine Cells in Type 2 Diabetes and Metabolic Disorders. Kyaw Linn Su Khin, et al. Nutrients. 2026 Mar;18(5). PMC12986535, F2
Candidate Homo sapiens genes, from OCR of the figure and alias matching: TAS1R3, TAS1R2, TAS1R1, SEMA7A, SEMA3A, TRPM4, TRPM5

Caption: Signal transduction pathway for lingual taste GPCR [19]. Stimulation of T1R2/T1R3 (sweet taste receptors, STR), T2Rs (bitter receptors), and T1R1/T1R3 (umami taste receptors) on type II taste receptor cells (TRC) leads to activation of Gα-gustducin and Gα-q/11. This in turn releases inositol 1,4,5-triphosphate (IP3) and diacylglycerol (DAG) by activation of phospholipase C isoform β-2 (PLCβ-2). IP3 activates IP3 receptors and releases intracellular calcium (Ca2+) from the endoplasmic reticulum (ER). This, in turn, activates the transient receptor potential cation channel subfamily M member 5 (TRPM5), leading to depolarisation and subsequent activation of voltage-gated sodium channels (VGNC). This then activates calcium homeostasis modulator 1 and 3 (CALHM1/3), resulting in the release of adenosine triphosphate (ATP). Increased ATP subsequently activates ionotropic purinergic receptor 2X2 and 2X3 (P2X2/3) channel synapses on afferent cranial nerves to relay these signals to the gustatory cortex for sensory perception
